Gamma-BAR-AP1 complex
Homo sapiens, CORUM

The isolation of AP1 adaptor complex was described in (PMID:9733768).

Functions: protein targeting; intracellular protein transport; endocytosis; vesicle budding from membrane; protein transport; vesicle organization; vesicle-mediated transport; transport vesicle
Cell line: HeLa cells
Purification: two hybrid; coimmunoprecipitation
Reference: PMID 15775984

Subunits (9):
- AP1AR (adaptor related protein complex 1 associated regulatory protein): AP-1 complex-associated regulatory protein
- AP1B1 (adaptor related protein complex 1 subunit beta 1): AP-1 complex subunit beta-1
- AP1G1 (adaptor related protein complex 1 subunit gamma 1): AP-1 complex subunit gamma-1
- AP1G2 (adaptor related protein complex 1 subunit gamma 2): AP-1 complex subunit gamma-like 2
- AP1M1 (adaptor related protein complex 1 subunit mu 1): AP-1 complex subunit mu-1
- AP1M2 (adaptor related protein complex 1 subunit mu 2): AP-1 complex subunit mu-2
- AP1S1 (adaptor related protein complex 1 subunit sigma 1): AP-1 complex subunit sigma-1A
- AP1S2 (adaptor related protein complex 1 subunit sigma 2): AP-1 complex subunit sigma-2
- AP1S3 (adaptor related protein complex 1 subunit sigma 3): AP-1 complex subunit sigma-3
